Ubiquinone biosynthesis in Vibrio cholerae serotype O1 (strain ATCC 39541 / Classical Ogawa 395 / O395)

Class: Cofactor biosynthesis

Member: 4-hydroxybenzoate octaprenyltransferase, gene ubiA (VC0395_A2421), UniProt A5F4H4, EC 2.5.1.39
  all-trans-octaprenyl diphosphate + 4-hydroxybenzoate = 4-hydroxy-3-(all-trans-octaprenyl)benzoate + diphosphate [RHEA:27782]
  Cofactors: Mg(2+)
  Location: Cell inner membrane; Multi-pass membrane protein
  Function: Catalyzes the prenylation of para-hydroxybenzoate (PHB) with an all-trans polyprenyl group. Mediates the second step in the final reaction sequence of ubiquinone-8 (UQ-8) biosynthesis, which is the condensation of the polyisoprenoid side chain with PHB, generating the first membrane-bound Q intermediate 3-octaprenyl-4-hydroxybenzoate.
  Evidence for the pathway: by sequence model
Member: Ubiquinone/menaquinone biosynthesis C-methyltransferase UbiE, gene ubiE (VC0395_A2432), UniProt A5F4E5, EC 2.1.1.163, 2.1.1.201
  a 2-demethylmenaquinol + S-adenosyl-L-methionine = a menaquinol + S-adenosyl-L-homocysteine + H(+) [RHEA:42640]
  a 2-methoxy-6-(all-trans-polyprenyl)benzene-1,4-diol + S-adenosyl-L-methionine = a 5-methoxy-2-methyl-3-(all-trans-polyprenyl)benzene-1,4-diol + S-adenosyl-L-homocysteine + H(+) [RHEA:28286]
  Function: Methyltransferase required for the conversion of demethylmenaquinol (DMKH2) to menaquinol (MKH2) and the conversion of 2-polyprenyl-6-methoxy-1,4-benzoquinol (DDMQH2) to 2-polyprenyl-3-methyl-6-methoxy-1,4-benzoquinol (DMQH2).
  Evidence for the pathway: by sequence model
Member: Ubiquinone biosynthesis O-methyltransferase, gene ubiG (VC0395_A0876), UniProt A5F1U0, EC 2.1.1.222, 2.1.1.64
  a 3-demethylubiquinol + S-adenosyl-L-methionine = a ubiquinol + S-adenosyl-L-homocysteine + H(+) [RHEA:44380]
  a 3-(all-trans-polyprenyl)benzene-1,2-diol + S-adenosyl-L-methionine = a 2-methoxy-6-(all-trans-polyprenyl)phenol + S-adenosyl-L-homocysteine + H(+) [RHEA:31411]
  Function: O-methyltransferase that catalyzes the 2 O-methylation steps in the ubiquinone biosynthetic pathway.
  Evidence for the pathway: by sequence model
Regulator: Probable protein kinase UbiB, gene ubiB (VC0395_A2430), UniProt A5F4G3, EC 2.7.-.-
  Location: Cell inner membrane; Multi-pass membrane protein
  Function: Is probably a protein kinase regulator of UbiI activity which is involved in aerobic coenzyme Q (ubiquinone) biosynthesis.
